compound 22 [PMID: 20462760]
Type: synthetic organic

Targets:
- NIMA related kinase 6 [NEK6] (inhibitor, inhibition; human; PMID 20462760)
- NIMA related kinase 7 [NEK7] (inhibitor, inhibition; human; PMID 20462760)
- Rho associated coiled-coil containing protein kinase 1 [ROCK1] (inhibitor, inhibition; pIC50 7.4; human; PMID 20462760)
- Rho associated coiled-coil containing protein kinase 2 [ROCK2] (inhibitor, inhibition; pIC50 7.7; human; PMID 20462760)